Linoleate Biosynthesis (MetaCyc pathway class)

ModelSEED biochemistry holds 10 reactions in this class.

Broader classes: Unsaturated Fatty Acid Biosynthesis; Fatty Acid Biosynthesis; Fatty Acid and Lipid Biosynthesis

Pathways whose reactions all fall in this class (3):
- linoleate biosynthesis I (plants) (6 reactions)
- linoleate biosynthesis II (animals) (3 reactions)
- linoleate biosynthesis III (cyanobacteria) (1 reactions)